ClueGO pathway enrichment analysis of genes in the yellow module
Identification of Susceptibility Genes to Allergic Rhinitis by Gene Expression Data Sets. Kai Xue, et al. Clin Transl Sci. 2020 Jan;13(1):169-178. PMC6951973, F5

ClueGO pathway enrichment analysis of genes in the yellow module. The smallest circle labeled with the red word represents the enriched module gene, and the other larger circles represent the ClueGO signaling pathway that was enriched by the module gene. GO, gene ontology.

Automatic matches of the figure's words to Homo sapiens gene names (unchecked): PRB2, ACE2, CST2, DPP4, DSC2, CA12, KCNJ16, CHAD, CFTR, RPRM, SERPINB13, LAMB3, MUC2, CAV1, CISH, PROCR, C2, HGD, PLAT, UNG, KRT16, ULBP2, KRT17
